Possible Homo sapiens genes, matched automatically to the figure's text: BRCA1, NCOR2, NCOR1, SIRT1, SIN3A, MECP2, NCOA3, EP300, HDAC2, SAP30, KAT2B, HDAC1, NCOA1, KAT2A, RBBP4, RBBP7, SAP18, KPNA2
Possible Mus musculus genes, matched automatically to the figure's text: H3, Brca1, Ncor2, Ncor1, Sirt1, Sin3a, Mecp2, Ncoa3, Ep300, Hdac2, Sap30, Kat2b, Hdac1, Ncoa1, Kat2a, Rbbp4, Rbbp7, Sap18, Kpna2

Caption: A number of histone modifying enzymes were increased in expression in the 3D group, and this may be reflective of chromatin remodeling during cancer progression. Red indicates the gene or process is up-regulated and blue indicates the gene or process is down-regulated. All genes for histone acetylation pathways are listed in .
Paper: Spheroid growth in ovarian cancer alters transcriptome responses for stress pathways and epigenetic responses. Trillitye Paullin, et al. PLoS One. 2017;12(8):e0182930. PMC5549971, F7
Pathway figure: Spheroid growth in ovarian cancer alters transcriptome responses for stress pathways and epigenetic responses
